Reaction: mecillinam (MNXM531715) [side 1] = mecillinam (MNXM531715) [side 2]
Mass and charge balanced. Transport between compartments.
Compounds:
- mecillinam (MNXM531715; seedM:cpd30724)

The same reaction in each source database:
- ModelSEED: mecillinam [inside] = mecillinam [outside]

Names: TrnRxn_cpd30724

Source identifiers: ModelSEED rxn39167
MetaNetX MNXR182774
